Amoxapine
Organism: Homo sapiens

Receptors in cell-cell communication lists:
ACKR3 (Atypical chemokine receptor 3): listed by MetaLinksDB; metabolite binding; score 214
ADORA1 (Adenosine receptor A1): listed by MetaLinksDB; metabolite binding; score 214
ADORA2A (Adenosine receptor A2a): listed by MetaLinksDB; metabolite binding; score 214
ADORA2B (Adenosine receptor A2b): listed by MetaLinksDB; metabolite binding; score 214
ADRA1A (Alpha-1A adrenergic receptor): listed by MetaLinksDB; metabolite binding; score 856; metabolite inhibition
ADRA1B (Alpha-1B adrenergic receptor): listed by MetaLinksDB; metabolite binding; score 344
ADRA1D (Alpha-1D adrenergic receptor): listed by MetaLinksDB; metabolite binding; score 611
ADRA2A (Alpha-2A adrenergic receptor): listed by MetaLinksDB; metabolite binding; score 870; metabolite inhibition
ADRA2C (Alpha-2C adrenergic receptor): listed by MetaLinksDB; metabolite binding; score 396
ADRB1 (Beta-1 adrenergic receptor): listed by MetaLinksDB; metabolite binding; score 214
ADRB2 (Beta-2 adrenergic receptor): listed by MetaLinksDB; metabolite binding; score 214
ADRB3 (Beta-3 adrenergic receptor): listed by MetaLinksDB; metabolite binding; score 214
AGTR1 (Type-1 angiotensin II receptor): listed by MetaLinksDB; metabolite binding; score 214
AGTR2 (Type-2 angiotensin II receptor): listed by MetaLinksDB; metabolite binding; score 214
APLNR (Apelin receptor): listed by MetaLinksDB; metabolite binding; score 214
AVPR1A (Vasopressin V1a receptor): listed by MetaLinksDB; metabolite binding; score 214
AVPR1B (Vasopressin V1b receptor): listed by MetaLinksDB; metabolite binding; score 214
AVPR2 (Vasopressin V2 receptor): listed by MetaLinksDB; metabolite binding; score 214
BDKRB1 (B1 bradykinin receptor): listed by MetaLinksDB; metabolite binding; score 214
BRS3 (Bombesin receptor subtype-3): listed by MetaLinksDB; metabolite binding; score 214
CCKAR (Cholecystokinin receptor type A): listed by MetaLinksDB; metabolite binding; score 214
CCKBR (Gastrin/cholecystokinin type B receptor): listed by MetaLinksDB; metabolite binding; score 214
CCR1 (C-C chemokine receptor type 1): listed by MetaLinksDB; metabolite binding; score 214
CCR3 (C-C chemokine receptor type 3): listed by MetaLinksDB; metabolite binding; score 214
CCR4 (C-C chemokine receptor type 4): listed by MetaLinksDB; metabolite binding; score 214
CCR5 (C-C chemokine receptor type 5): listed by MetaLinksDB; metabolite binding; score 214
CCR9 (C-C chemokine receptor type 9): listed by MetaLinksDB; metabolite binding; score 214
CHRM1 (Muscarinic acetylcholine receptor M1): listed by MetaLinksDB; metabolite binding; score 864; metabolite inhibition
CHRM3 (Muscarinic acetylcholine receptor M3): listed by MetaLinksDB; metabolite binding; score 295
CHRM4 (Muscarinic acetylcholine receptor M4): listed by MetaLinksDB; metabolite binding; score 354
CHRM5 (Muscarinic acetylcholine receptor M5): listed by MetaLinksDB; metabolite binding; score 304
CNR1 (Cannabinoid receptor 1): listed by MetaLinksDB; metabolite binding; score 214
CNR2 (Cannabinoid receptor 2): listed by MetaLinksDB; metabolite binding; score 214
CXCR4 (C-X-C chemokine receptor type 4): listed by MetaLinksDB; metabolite binding; score 214
CXCR6 (C-X-C chemokine receptor type 6): listed by MetaLinksDB; metabolite binding; score 214
DRD2 (Dopamine receptor D2): listed by MetaLinksDB; metabolite binding; score 931; metabolite inhibition
DRD3 (Dopamine receptor D3): listed by MetaLinksDB; metabolite binding; score 919; metabolite inhibition
DRD4 (Dopamine receptor D4): listed by MetaLinksDB; metabolite binding; score 957; metabolite inhibition
DRD5 (Dopamine receptor D5): listed by MetaLinksDB; metabolite binding; score 411; metabolite inhibition
EDNRA (Endothelin-1 receptor): listed by MetaLinksDB; metabolite binding; score 214
EDNRB (Endothelin receptor type B): listed by MetaLinksDB; metabolite binding; score 214
FFAR4 (Free fatty acid receptor 4): listed by MetaLinksDB; metabolite binding; score 214
GABRA1 (Gamma-aminobutyric acid receptor subunit alpha-1): listed by MetaLinksDB; metabolite inhibition; score 800
GALR1 (Galanin receptor type 1): listed by MetaLinksDB; metabolite binding; score 214
GALR2 (Galanin receptor type 2): listed by MetaLinksDB; metabolite binding; score 214
GALR3 (Galanin receptor type 3): listed by MetaLinksDB; metabolite binding; score 214
GHSR (Growth hormone secretagogue receptor type 1): listed by MetaLinksDB; metabolite binding; score 214
GNRHR (Gonadotropin-releasing hormone receptor): listed by MetaLinksDB; metabolite binding; score 214
GPR119 (Glucose-dependent insulinotropic receptor): listed by MetaLinksDB; metabolite binding; score 214
GPR12 (G protein-coupled receptor 12): listed by MetaLinksDB; metabolite binding; score 214
GPR135 (G protein-coupled receptor 135): listed by MetaLinksDB; metabolite binding; score 214
GPR139 (Probable G protein-coupled receptor 139): listed by MetaLinksDB; metabolite binding; score 214
GPR142 (G protein-coupled receptor 142): listed by MetaLinksDB; metabolite binding; score 214
GPR148 (Probable G protein-coupled receptor 148): listed by MetaLinksDB; metabolite binding; score 214
GPR150 (Probable G protein-coupled receptor 150): listed by MetaLinksDB; metabolite binding; score 214
GPR151 (G protein-coupled receptor 151): listed by MetaLinksDB; metabolite binding; score 214
GPR173 (Probable G protein-coupled receptor 173): listed by MetaLinksDB; metabolite binding; score 214
GPR176 (G protein-coupled receptor 176): listed by MetaLinksDB; metabolite binding; score 214
GPR19 (Probable G protein-coupled receptor 19): listed by MetaLinksDB; metabolite binding; score 214
GPR22 (G protein-coupled receptor 22): listed by MetaLinksDB; metabolite binding; score 214
GPR26 (G protein-coupled receptor 26): listed by MetaLinksDB; metabolite binding; score 214
GPR27 (Probable G protein-coupled receptor 27): listed by MetaLinksDB; metabolite binding; score 214
GPR3 (G protein-coupled receptor 3): listed by MetaLinksDB; metabolite binding; score 214
GPR37 (Prosaposin receptor GPR37): listed by MetaLinksDB; metabolite binding; score 214
GPR37L1 (G protein-coupled receptor 37-like 1): listed by MetaLinksDB; metabolite binding; score 214
GPR39 (G protein-coupled receptor 39): listed by MetaLinksDB; metabolite binding; score 214
GPR45 (Probable G protein-coupled receptor 45): listed by MetaLinksDB; metabolite binding; score 214
GPR52 (G protein-coupled receptor 52): listed by MetaLinksDB; metabolite binding; score 214
GPR6 (G protein-coupled receptor 6): listed by MetaLinksDB; metabolite binding; score 214
GPR61 (G protein-coupled receptor 61): listed by MetaLinksDB; metabolite binding; score 214
GPR62 (G protein-coupled receptor 62): listed by MetaLinksDB; metabolite binding; score 214
GPR63 (Probable G protein-coupled receptor 63): listed by MetaLinksDB; metabolite binding; score 214
GPR65 (G protein-coupled receptor 65): listed by MetaLinksDB; metabolite binding; score 214
GPR78 (G protein-coupled receptor 78): listed by MetaLinksDB; metabolite binding; score 214
GPR83 (G protein-coupled receptor 83): listed by MetaLinksDB; metabolite binding; score 214
GPR84 (G protein-coupled receptor 84): listed by MetaLinksDB; metabolite binding; score 214
GPR85 (Probable G protein-coupled receptor 85): listed by MetaLinksDB; metabolite binding; score 214
GPR88 (G protein-coupled receptor 88): listed by MetaLinksDB; metabolite binding; score 214
GRPR (Gastrin-releasing peptide receptor): listed by MetaLinksDB; metabolite binding; score 214
HCRTR1 (Orexin/Hypocretin receptor type 1): listed by MetaLinksDB; metabolite binding; score 214
HCRTR2 (Orexin receptor type 2): listed by MetaLinksDB; metabolite binding; score 214
HRH1 (Histamine H1 receptor): listed by MetaLinksDB; metabolite binding; score 926; metabolite inhibition
HRH2 (Histamine H2 receptor): listed by MetaLinksDB; metabolite binding; score 214
HRH3 (Histamine H3 receptor): listed by MetaLinksDB; metabolite binding; score 214
HRH4 (Histamine H4 receptor): listed by MetaLinksDB; metabolite binding; score 838
HTR1A (5-hydroxytryptamine receptor 1A): listed by MetaLinksDB; metabolite binding; score 905; metabolite inhibition
HTR1B (5-hydroxytryptamine receptor 1B): listed by MetaLinksDB; metabolite binding; score 850; metabolite inhibition
HTR1E (5-hydroxytryptamine receptor 1E): listed by MetaLinksDB; metabolite binding; score 214
HTR1F (5-hydroxytryptamine receptor 1F): listed by MetaLinksDB; metabolite binding; score 320
HTR2B (5-hydroxytryptamine receptor 2B): listed by MetaLinksDB; metabolite binding; score 951; metabolite inhibition
HTR2C (5-hydroxytryptamine receptor 2C): listed by MetaLinksDB; metabolite binding; score 978; metabolite inhibition
HTR3A (5-hydroxytryptamine receptor 3A): listed by MetaLinksDB; metabolite inhibition; score 818
HTR4 (5-hydroxytryptamine receptor 4): listed by MetaLinksDB; metabolite binding; score 281
HTR5A (5-hydroxytryptamine receptor 5A): listed by MetaLinksDB; metabolite binding; score 289
HTR6 (5-hydroxytryptamine receptor 6): listed by MetaLinksDB; metabolite binding; score 958; metabolite inhibition
HTR7 (5-hydroxytryptamine receptor 7): listed by MetaLinksDB; metabolite binding; score 946; metabolite inhibition
KISS1R (KiSS-1 receptor): listed by MetaLinksDB; metabolite binding; score 214
LPAR1 (Lysophosphatidic acid receptor 1): listed by MetaLinksDB; metabolite binding; score 214
LPAR2 (Lysophosphatidic acid receptor 2): listed by MetaLinksDB; metabolite binding; score 214
LPAR3 (Lysophosphatidic acid receptor 3): listed by MetaLinksDB; metabolite binding; score 214
LTB4R (Leukotriene B4 receptor 1): listed by MetaLinksDB; metabolite binding; score 214
LTB4R2 (Leukotriene B4 receptor 2): listed by MetaLinksDB; metabolite binding; score 214
MC1R (Melanocyte-stimulating hormone receptor): listed by MetaLinksDB; metabolite binding; score 214
MC2R (Adrenocorticotropic hormone receptor): listed by MetaLinksDB; metabolite binding; score 214
MC3R (Melanocortin receptor 3): listed by MetaLinksDB; metabolite binding; score 214
MC4R (Melanocortin receptor 4): listed by MetaLinksDB; metabolite binding; score 214
MC5R (Melanocortin receptor 5): listed by MetaLinksDB; metabolite binding; score 214
MCHR1 (Melanin-concentrating hormone receptor 1): listed by MetaLinksDB; metabolite binding; score 214
MCHR2 (Melanin-concentrating hormone receptor 2): listed by MetaLinksDB; metabolite binding; score 214
MLNR (Motilin receptor): listed by MetaLinksDB; metabolite binding; score 214
NMBR (Neuromedin-B receptor): listed by MetaLinksDB; metabolite binding; score 214
NMUR1 (Neuromedin-U receptor 1): listed by MetaLinksDB; metabolite binding; score 214
NMUR2 (Neuromedin-U receptor 2): listed by MetaLinksDB; metabolite binding; score 214
NPBWR2 (Neuropeptides B/W receptor type 2): listed by MetaLinksDB; metabolite binding; score 214
NPFFR1 (Neuropeptide FF receptor 1): listed by MetaLinksDB; metabolite binding; score 214
NPFFR2 (Neuropeptide FF receptor 2): listed by MetaLinksDB; metabolite binding; score 214
NPSR1 (Neuropeptide S receptor): listed by MetaLinksDB; metabolite binding; score 214
NPY1R (Neuropeptide Y receptor type 1): listed by MetaLinksDB; metabolite binding; score 214
NPY2R (Neuropeptide Y receptor type 2): listed by MetaLinksDB; metabolite binding; score 214
NPY4R (Neuropeptide Y receptor type 4): listed by MetaLinksDB; metabolite binding; score 214
NPY5R (Neuropeptide Y receptor type 5): listed by MetaLinksDB; metabolite binding; score 214
NTSR1 (Neurotensin receptor type 1): listed by MetaLinksDB; metabolite binding; score 214
NTSR2 (Neurotensin receptor type 2): listed by MetaLinksDB; metabolite binding; score 214
OPN1LW (Long-wave-sensitive opsin 1): listed by MetaLinksDB; metabolite binding; score 214
OPN1SW (Short-wave-sensitive opsin 1): listed by MetaLinksDB; metabolite binding; score 214
OPN3 (Opsin-3): listed by MetaLinksDB; metabolite binding; score 214
OPN4 (Melanopsin): listed by MetaLinksDB; metabolite binding; score 214
OPN5 (Opsin-5): listed by MetaLinksDB; metabolite binding; score 214
OPRD1 (Delta-type opioid receptor): listed by MetaLinksDB; metabolite binding; score 214
OPRK1 (Kappa-type opioid receptor): listed by MetaLinksDB; metabolite binding; score 214
OPRL1 (Nociceptin receptor): listed by MetaLinksDB; metabolite binding; score 214
OPRM1 (Mu-type opioid receptor): listed by MetaLinksDB; metabolite binding; score 214
OXTR (Oxytocin receptor): listed by MetaLinksDB; metabolite binding; score 214
PRLHR (Prolactin-releasing peptide receptor): listed by MetaLinksDB; metabolite binding; score 214
PROKR1 (Prokineticin receptor 1): listed by MetaLinksDB; metabolite binding; score 214
PROKR2 (Prokineticin receptor 2): listed by MetaLinksDB; metabolite binding; score 214
PTGDR (Prostaglandin D2 receptor): listed by MetaLinksDB; metabolite binding; score 214
PTGER1 (Prostaglandin E2 receptor EP1 subtype): listed by MetaLinksDB; metabolite binding; score 214
PTGER2 (Prostaglandin E2 receptor EP2 subtype): listed by MetaLinksDB; metabolite binding; score 214
PTGER3 (Prostaglandin E2 receptor EP3 subtype): listed by MetaLinksDB; metabolite binding; score 214
PTGER4 (Prostaglandin E2 receptor EP4 subtype): listed by MetaLinksDB; metabolite binding; score 214
PTGFR (Prostaglandin F2-alpha receptor): listed by MetaLinksDB; metabolite binding; score 214
PTGIR (Prostacyclin receptor): listed by MetaLinksDB; metabolite binding; score 214
QRFPR (Pyroglutamylated RF-amide peptide receptor): listed by MetaLinksDB; metabolite binding; score 214
RHO (Rhodopsin): listed by MetaLinksDB; metabolite binding; score 214
RXFP3 (Relaxin-3 receptor 1): listed by MetaLinksDB; metabolite binding; score 214
RXFP4 (Relaxin-3 receptor 2): listed by MetaLinksDB; metabolite binding; score 214
SLC6A2 (Sodium-dependent noradrenaline transporter): listed by MetaLinksDB; metabolite inhibition; score 962
SLC6A4 (Sodium-dependent serotonin transporter): listed by MetaLinksDB; metabolite inhibition; score 949
SSTR1 (Somatostatin receptor type 1): listed by MetaLinksDB; metabolite binding; score 214
SSTR2 (Somatostatin receptor type 2): listed by MetaLinksDB; metabolite binding; score 214
SSTR4 (Somatostatin receptor type 4): listed by MetaLinksDB; metabolite binding; score 214
SSTR5 (Somatostatin receptor type 5): listed by MetaLinksDB; metabolite binding; score 214
TAAR1 (Trace amine-associated receptor 1): listed by MetaLinksDB; metabolite binding; score 214
TAAR2 (Trace amine-associated receptor 2): listed by MetaLinksDB; metabolite binding; score 214
TAAR5 (Trace amine-associated receptor 5): listed by MetaLinksDB; metabolite binding; score 214
TAAR6 (Trace amine-associated receptor 6): listed by MetaLinksDB; metabolite binding; score 214
TAAR8 (Trace amine-associated receptor 8): listed by MetaLinksDB; metabolite binding; score 214
TBXA2R (Thromboxane A2 receptor): listed by MetaLinksDB; metabolite binding; score 214
TRHR (Thyrotropin-releasing hormone receptor): listed by MetaLinksDB; metabolite binding; score 214
UTS2R (Urotensin-2 receptor): listed by MetaLinksDB; metabolite binding; score 214